Possible signaling pathways in inflammatory-oxidative stress mediated neural regeneration
The Lung-Brain Axis in Chronic Obstructive Pulmonary Disease-Associated Neurocognitive Dysfunction: Mechanistic Insights and Potential Therapeutic Options. Xiao Yu, et al. Int J Biol Sci. 2025;21(8). PMC12160515, F2

Possible signaling pathways in inflammatory-oxidative stress mediated neural regeneration. CNS injury induces cytokines to interact with ROS and activation of NMDAR leads to calcium efflux, thereby further contributing to intracellular ROS accumulation through the action of NOX. Intracellular ROS inactivates PTEN and leads to the accumulation of PIP3, which directs Akt to the plasma membrane and promotes Akt activation and neurogenesis. In addition, Akt activates p21, thereby disrupting the interaction between Nrf2 and its inhibitor Keap1 and promoting Nrf2 stabilization for detoxification and neuroprotection against excessive ROS action. RTK are up-regulated in response to CNS injury and activate ERK1/2 signaling pathway upon binding to BDNF. All of the above events promote neurogenesis, neuroprotection and synaptic maturation. Finally, ROS induces JNK p38 MAPK, whose synergistic action is essential for debris removal and axonal regeneration. However, high levels of oxidative stress can trigger peroxidation and the formation of 4-HNE lipids, which may adversely affect nerve regeneration. (BDNF - brain-derived neurotrophic factor; ERK1/2 - extracellular signal-regulated protein kinase; 4-HNE - 4-hydroxy-2-nonenal; JNK - c-jun N-terminal kinase; MAPK - mitogen-activated protein kinases; NMDAR - N-methyl-d-aspartate receptor; NOX - NADPH oxidase; Nrf2 - nuclear factor erythroid 2 like 2; PI3K - phosphatidylinositol 3-kinase; PIP2 - phosphatidylinositol (4,5)-bisphosphate; PIP3 - phosphatidylinositol 3,4,5-trisphosphate; PTEN - phosphatase and tensin homolog; RTK - receptor tyrosine kinase) (Created with Biorender.com)

Possible Homo sapiens genes, matched automatically to the figure's text: SOD2, KEAP1, BDNF, PTEN, BAD
